Aflatoxin M1
Rattus norvegicus, Comparative Toxicogenomics Database, MeSH D016607

Effects on cell and tissue processes:
- [Aflatoxin B1 affects aflatoxin metabolic process] which results in increased abundance of Aflatoxin M1, in Urine (PMID 34015426)
